Regulated entity: NOC3L
Type: protein
Organism: Homo sapiens
Identifier: Q8WTT2
Protein name: Nucleolar complex protein 3 homolog

Curated causal relations that act on it:
HES1 (Transcription factor HES-1) down-regulates the quantity of NOC3L by transcriptional regulation.
  Evidence (PMID 23611667; Sus scrofa, mesenchymal stem cell): The expression level of FAD24 is inversely associated with that of HES1 in porcine MSCs after adipogenic induction. Enforced overexpression of HES1 in MSCs during the early stage of adipogenesis significantly repressed the transcription of FAD24 (P < 0.01) and the other pro-adipogenic genes